Phosphopentomutase (gene DEOB, UniProt Q9ZK37, HMDBP12274); also called Phosphodeoxyribomutase

Organism: Helicobacter pylori J99
EC: 5.4.2.7
Specific function: Phosphotransfer between the C1 and C5 carbon atoms of pentose.
Domains: Metalloenzyme (PF01676)

Pathways:
5-phospho-alpha-D-ribose 1-diphosphate biosynthesis; pentose phosphate pathway; Purine metabolism (map00230)

Associated metabolites:
2-Deoxy-D-ribose

Gene Ontology:
Biological process: deoxyribonucleotide catabolic process; 5-phosphoribose 1-diphosphate biosynthetic process; cellular metabolic compound salvage
Cellular component: cytoplasm
Molecular function: magnesium ion binding; manganese ion binding; phosphopentomutase activity

References:
PMID 9923682